Target: ARHGAP22
Organism: Homo sapiens
Identifier: Q7Z5H3
Protein name: Rho GTPase-activating protein 22

Regulation collected from pathway and interaction resources:
AKT1 (RAC-alpha serine/threonine-protein kinase) acts on ARHGAP22 [PhosphoSite, iPTMnet; PMID 21969604]
AR (Androgen receptor) regulates transcription of ARHGAP22 [HTRIdb; PMID 20610535]
ESR1 (Estrogen receptor) regulates transcription of ARHGAP22 [HOCOMOCO, HTRIdb, PAZAR, DoRothEA confidence C; PMID 18414489]
Phosphorylation at Ser16 by AKT1 [PhosphoSite]
Binding partners, no direction known: CACNA1A [InnateDB, Lit-BM-17; PMID 21078624]

Intercellular roles and location: intracellular